RHEA:12420: tagatose-6-phosphate kinase

Enzyme classification: EC 2.7.1.144, tagatose-6-phosphate kinase
Equation: D-tagatofuranose 6-phosphate + ATP = D-tagatofuranose 1,6-bisphosphate + ADP + H(+)
Left side:
- D-tagatofuranose 6-phosphate [D-tagatofuranose 6-phosphate(2−)]: CHEBI:58695; formula C6H11O9P, charge -2; SMILES O=P([O-])([O-])OC[C@H]1OC(O)(CO)[C@@H](O)[C@H]1O
- ATP [ATP(4−)]: CHEBI:30616; formula C10H12N5O13P3, charge -4; SMILES Nc1ncnc2c1ncn2[C@@H]1O[C@H](COP(=O)([O-])OP(=O)([O-])OP(=O)([O-])[O-])[C@@H](O)[C@H]1O
Right side:
- D-tagatofuranose 1,6-bisphosphate [D-tagatofuranose 1,6-bisphosphate(4−)]: CHEBI:58694; formula C6H10O12P2, charge -4; SMILES O=P([O-])([O-])OC[C@H]1OC(O)(COP(=O)([O-])[O-])[C@@H](O)[C@H]1O
- ADP [ADP(3−)]: CHEBI:456216; formula C10H12N5O10P2, charge -3; SMILES Nc1ncnc2c1ncn2[C@@H]1O[C@H](COP(=O)([O-])OP(=O)([O-])[O-])[C@@H](O)[C@H]1O
- H(+) [hydron]: CHEBI:15378; formula H, charge 1; SMILES [H+]
Reaction SMILES (left to right): O=P([O-])([O-])OC[C@H]1OC(O)(CO)[C@@H](O)[C@H]1O.NC1=NC=NC2=C1N=CN2[C@@H]1O[C@H](COP(=O)([O-])OP(=O)([O-])OP(=O)([O-])[O-])[C@@H](O)[C@H]1O>>O=P([O-])([O-])OC[C@H]1OC(O)(COP(=O)([O-])[O-])[C@@H](O)[C@H]1O.NC1=NC=NC2=C1N=CN2[C@@H]1O[C@H](COP(=O)([O-])OP(=O)([O-])[O-])[C@@H](O)[C@H]1O.[H+]
Status: approved, chemically balanced.
Gene Ontology function: GO:0009024 tagatose-6-phosphate kinase activity
Cross-references: EcoCyc TAGAKIN-RXN; MetaCyc TAGAKIN-RXN; KEGG R03236

Enzymes curated in Swiss-Prot (54 proteins, 51 organisms):
- Mycobacterium tuberculosis (strain ATCC 25618 / H37Rv): pfkB, ATP-dependent 6-phosphofructokinase isozyme 2 (P9WID3; experimental; PMID:33540748); pfkA, ATP-dependent 6-phosphofructokinase (P9WID7; experimental; PMID:33540748)
- Clostridium perfringens (strain 13 / Type A): lacC, Tagatose-6-phosphate kinase (Q8XNK5; by sequence model)
- Enterococcus faecalis (strain ATCC 700802 / V583): lacC, Tagatose-6-phosphate kinase (Q833W9; by sequence model)
- Lactococcus lactis subsp. lactis (Streptococcus lactis): lacC, Tagatose-6-phosphate kinase (P23391; by sequence model)
- Mycobacterium tuberculosis (strain CDC 1551 / Oshkosh): pfkB, ATP-dependent 6-phosphofructokinase isozyme 2 (P9WID2; by similarity); pfkA, ATP-dependent 6-phosphofructokinase (P9WID6; by similarity)
- Staphylococcus aureus (strain COL): lacC, Tagatose-6-phosphate kinase (Q5HE12; by sequence model)
- Staphylococcus aureus (strain JH1): lacC, Tagatose-6-phosphate kinase (A6U3S3; by sequence model)
- Staphylococcus aureus (strain JH9): lacC, Tagatose-6-phosphate kinase (A5IUY2; by sequence model)
- Staphylococcus aureus (strain MRSA252): lacC, Tagatose-6-phosphate kinase (Q6GEN6; by sequence model)
- Staphylococcus aureus (strain MSSA476): lacC, Tagatose-6-phosphate kinase (Q6G7C1; by sequence model)
- Staphylococcus aureus (strain MW2): lacC, Tagatose-6-phosphate kinase (P0A0B8; by sequence model)
- Staphylococcus aureus (strain Mu3 / ATCC 700698): lacC, Tagatose-6-phosphate kinase (A7X575; by sequence model)
- Staphylococcus aureus (strain Mu50 / ATCC 700699): lacC, Tagatose-6-phosphate kinase (P65698; by sequence model)
- Staphylococcus aureus (strain N315): lacC, Tagatose-6-phosphate kinase (P65699; by sequence model)
- Staphylococcus aureus (strain NCTC 8325 / PS 47): lacC, Tagatose-6-phosphate kinase (P0A0B9; by sequence model)
- Staphylococcus aureus (strain Newman): lacC, Tagatose-6-phosphate kinase (A6QJ37; by sequence model)
- Staphylococcus aureus (strain USA300 / TCH1516): lacC, Tagatose-6-phosphate kinase (A8YYG0; by sequence model)
- Staphylococcus aureus (strain USA300): lacC, Tagatose-6-phosphate kinase (Q2FET9; by sequence model)
- Staphylococcus aureus (strain bovine RF122 / ET3-1): lacC, Tagatose-6-phosphate kinase (Q2YYJ5; by sequence model)
- Staphylococcus epidermidis (strain ATCC 12228 / FDA PCI 1200): lacC, Tagatose-6-phosphate kinase (Q8CRJ4; by sequence model)
- Staphylococcus epidermidis (strain ATCC 35984 / DSM 28319 / BCRC 17069 / CCUG 31568 / BM 3577 / RP62A): lacC, Tagatose-6-phosphate kinase (Q5HM37; by sequence model)
- Staphylococcus haemolyticus (strain JCSC1435): lacC, Tagatose-6-phosphate kinase (Q4L872; by sequence model)
- Streptococcus agalactiae serotype III (strain NEM316): lacC2, Tagatose-6-phosphate kinase 2 (Q8E346; by sequence model); lacC1, Tagatose-6-phosphate kinase 1 (Q8E4R7; by sequence model)
- Streptococcus agalactiae serotype Ia (strain ATCC 27591 / A909 / CDC SS700): lacC, Tagatose-6-phosphate kinase (Q3JZ20; by sequence model)
- Streptococcus agalactiae serotype V (strain ATCC BAA-611 / 2603 V/R): lacC, Tagatose-6-phosphate kinase (Q8DXC2; by sequence model)
- Streptococcus mutans serotype c (strain ATCC 700610 / UA159): lacC, Tagatose-6-phosphate kinase (P26421; by sequence model)
- Streptococcus pneumoniae (strain 70585): lacC, Tagatose-6-phosphate kinase (C1C7G0; by sequence model)
- Streptococcus pneumoniae (strain ATCC 700669 / Spain 23F-1): lacC, Tagatose-6-phosphate kinase (B8ZQ64; by sequence model)
- Streptococcus pneumoniae (strain ATCC BAA-255 / R6): lacC, Tagatose-6-phosphate kinase (Q8DPP1; by sequence model)
- Streptococcus pneumoniae (strain CGSP14): lacC, Tagatose-6-phosphate kinase (B2IPT7; by sequence model)
- Streptococcus pneumoniae (strain Hungary19A-6): lacC, Tagatose-6-phosphate kinase (B1IBZ5; by sequence model)
- Streptococcus pneumoniae (strain JJA): lacC, Tagatose-6-phosphate kinase (C1CEF2; by sequence model)
- Streptococcus pneumoniae (strain P1031): lacC, Tagatose-6-phosphate kinase (C1CKT7; by sequence model)
- Streptococcus pneumoniae (strain Taiwan19F-14): lacC, Tagatose-6-phosphate kinase (C1CRA6; by sequence model)
- Streptococcus pneumoniae serotype 19F (strain G54): lacC, Tagatose-6-phosphate kinase (B5E4T0; by sequence model)
- Streptococcus pneumoniae serotype 2 (strain D39 / NCTC 7466): lacC, Tagatose-6-phosphate kinase (Q04KC3; by sequence model)
- Streptococcus pneumoniae serotype 4 (strain ATCC BAA-334 / TIGR4): lacC, Tagatose-6-phosphate kinase (Q97QL2; by sequence model)
- Streptococcus pyogenes serotype M1: lacC, Tagatose-6-phosphate kinase (Q99Y14; by sequence model)
- Streptococcus pyogenes serotype M12 (strain MGAS2096): lacC, Tagatose-6-phosphate kinase (Q1J9U8; by sequence model)
- Streptococcus pyogenes serotype M12 (strain MGAS9429): lacC, Tagatose-6-phosphate kinase (Q1JJZ7; by sequence model)
- Streptococcus pyogenes serotype M18 (strain MGAS8232): lacC, Tagatose-6-phosphate kinase (Q8NZD9; by sequence model)
- Streptococcus pyogenes serotype M2 (strain MGAS10270): lacC, Tagatose-6-phosphate kinase (Q1JEY9; by sequence model)
- Streptococcus pyogenes serotype M28 (strain MGAS6180): lacC, Tagatose-6-phosphate kinase (Q48RC4; by sequence model)
- Streptococcus pyogenes serotype M3 (strain ATCC BAA-595 / MGAS315): lacC, Tagatose-6-phosphate kinase (P0DC12; by sequence model)
- Streptococcus pyogenes serotype M3 (strain SSI-1): lacC, Tagatose-6-phosphate kinase (P0DC13; by sequence model)
- Streptococcus pyogenes serotype M4 (strain MGAS10750): lacC, Tagatose-6-phosphate kinase (Q1J4Q3; by sequence model)
- Streptococcus pyogenes serotype M49 (strain NZ131): lacC, Tagatose-6-phosphate kinase (B5XII4; by sequence model)
- Streptococcus pyogenes serotype M5 (strain Manfredo): lacC, Tagatose-6-phosphate kinase (A2RGF2; by sequence model)
- Streptococcus pyogenes serotype M6 (strain ATCC BAA-946 / MGAS10394): lacC, Tagatose-6-phosphate kinase (Q5X9Y3; by sequence model)
- Streptococcus sanguinis (strain SK36): lacC, Tagatose-6-phosphate kinase (A3CPH5; by sequence model)
- Streptococcus uberis (strain ATCC BAA-854 / 0140J): lacC, Tagatose-6-phosphate kinase (B9DU93; by sequence model)

Literature: PMID:7772602, PMID:1901863
